Organism: Bos taurus
Type: enzyme
General function: Involved in nucleic acid binding

Associated metabolites
trans-Aconitic acid; Zinc

Protein: PHF1 protein (gene PHF1, UniProt A6H7D5, BMDBP01771)